# hsa-miR-205-5p

Organism: Pan troglodytes
Source: miRTarBase
Content: experimentally tested microRNA to target interactions; genes are those of the organism named

Repressed targets with strong evidence (1):
- ESRRG (estrogen related receptor gamma): Luciferase reporter assay (site AAUGAAGGA, UGAAGGA); PMID 23589079
